Nicardipine (INN)
KEGG drug D08270
Also called: Cardene (TN)

Properties:
- Formula: C26H29N3O6
- Exact mass: 479.2056
- Mol weight: 479.52

Efficacy:
- Antihypertensive, Vasodilator, Calcium channel blocker

Targets:
- CACNA1-L

Pathways of the targets:
- Calcium signaling pathway (hsa04020)
- Cardiac muscle contraction (hsa04260)
- Adrenergic signaling in cardiomyocytes (hsa04261)
- Vascular smooth muscle contraction (hsa04270)

Metabolism:
- Enzyme: CYP3A4

Class:
- Cardiovascular agent
- DG01575  Calcium channel blocker
- DG01496  Calcium channel L type blocker
- DG03231  Antihypertensive
- DG01928  Dihydropyridine calcium channel blocker
- Metabolizing enzyme substrate
- DG01633  CYP3A/CYP3A4 substrate
- DG02913  CYP3A4 substrate

Classification:
- Anatomical Therapeutic Chemical (ATC) classification > C CARDIOVASCULAR SYSTEM > C08 CALCIUM CHANNEL BLOCKERS > C08C SELECTIVE CALCIUM CHANNEL BLOCKERS WITH MAINLY VASCULAR EFFECTS > C08CA Dihydropyridine derivatives > C08CA04 Nicardipine
- Drug groups > Cardiovascular agent > DG01575  Calcium channel blocker > DG01496  Calcium channel L type blocker > DG00323  Nicardipine
- Drug groups > Cardiovascular agent > DG03231  Antihypertensive > DG01928  Dihydropyridine calcium channel blocker > DG00323  Nicardipine
- Drug groups > Metabolizing enzyme substrate > DG01633  CYP3A/CYP3A4 substrate > DG02913  CYP3A4 substrate > DG00323  Nicardipine
- Target-based classification of drugs > Ion channels > Voltage-gated ion channels > Calcium channels > CACNA1-L
- Drug metabolizing enzymes and transporters [br08309.html] > Drug metabolizing enzymes

Comment:
- Dihydropyridine derivative
- Same as: C07264
- ATC code: C08CA04
- Chemical structure group: DG00323
- Product (DG00323): D00617<JP/US>

Cross-references:
- CAS: 55985-32-5
- PubChem: 96024957
- ChEBI: 7550
- LigandBox: D08270
- NIKKAJI: J11.098A
